Reaction: L-lysyl-[collagen] (MNXM1090557) + 2-oxoglutarate (MNXM1368744) + O2 (MNXM735438) = (5R)-5-hydroxy-L-lysyl-[collagen] (MNXM1090558) + CO2 (MNXM13) + succinate (MNXM25)
Not balanced or not checked.
Compounds:
- L-lysyl-[collagen] (MNXM1090557; rheaG:12751)
- 2-oxoglutarate (MNXM1368744; chebi:16810), C5H4O5, charge -2, SMILES O=C([O-])CCC(=O)C(=O)[O-]
- O2 (MNXM735438; chebi:15379), O2, charge 0, SMILES O=O
- (5R)-5-hydroxy-L-lysyl-[collagen] (MNXM1090558; rheaG:12752)
- CO2 (MNXM13; chebi:16526), CO2, charge 0, SMILES O=C=O
- succinate (MNXM25; chebi:30031), C4H4O4, charge -2, SMILES O=C([O-])CCC(=O)[O-]

The same reaction in each source database:
- Rhea: L-lysyl-[collagen] + 2-oxoglutarate + O2 = (5R)-5-hydroxy-L-lysyl-[collagen] + succinate + CO2

Names: procollagen-lysine 5-dioxygenase
EC numbers: 1.14.11.4 (procollagen-lysine 5-dioxygenase)
Source identifiers: Rhea 16569
MetaNetX MNXR165813
